Caption: Proposed biosynthetic pathway from TM-124 to NFAT-133 and conversion from NFAT-133 to the panowamycins and the benwamycins. TM-125 is a dehydration product (shunt) of TM-124.
Paper: Biosynthesis of the nuclear factor of activated T cells inhibitor NFAT-133 in Streptomyces pactum. Wei Zhou, et al. ACS Chem Biol. ;15(12):3217-3226. PMC7891853, F6
Pathway figure: Biosynthesis of the nuclear factor of activated T cells inhibitor NFAT-133 in Streptomyces pactum
